One subsystem of OptFlux repository model iCY1106, a genome-scale metabolic model of an organism that the file does not name: 12 reactions and 6 genes.

1. glutathione peroxidase, EC 1.1.11.9
   2 glutathione + 5(S)-HPETE -> H2O + oxidized glutathione;glutathione disulfide + 5(S)-HETE?  (cytoplasm)
   Genes: MA-120-42

2. glutathione peroxidase, EC 1.1.11.9
   2 glutathione + 5(S)-HPETE -> H2O + oxidized glutathione;glutathione disulfide + 5(S)-HETE?  (mitochondrion)
   Genes: MA-120-363

3. leukotriene-A4 hydrolase, EC 3.3.2.6
   H2O + Leukotriene A4 -> Leukotriene B4  (cytoplasm)
   Genes: (MA-090-260) or (MA-297-428)

4. dimethylallyl diphosphate, EC 1.14.14.1
   2 H+ + NADPH + oxygen + arachidonic acid -> H2O + NADP+ + 14,15-EET  (cytoplasm)
   Genes: MA-139-92

5. soluble epoxide hydrolase, EC 3.3.2.10
   H2O + 14,15-EET -> 14,15-DHET  (cytoplasm)
   Genes: MA-184-519

6. Cytochrome P450, EC 1.14.14.1
   2 H+ + NADPH + oxygen + arachidonic acid -> H2O + NADP+ + 11,12-EET  (cytoplasm)
   Genes: MA-139-92

7. soluble epoxide hydrolase, EC 3.3.2.10
   H2O + 11,12-EET -> 11,12-DHET  (cytoplasm)
   Genes: MA-184-519

8. Cytochrome P450, EC 1.14.14.1
   2 H+ + NADPH + oxygen + arachidonic acid -> H2O + NADP+ + 8,9-EET  (cytoplasm)
   Genes: MA-139-92

9. soluble epoxide hydrolase, EC 3.3.2.10
   H2O + 8,9-EET -> 8,9-DHET  (cytoplasm)
   Genes: MA-184-519

10. Cytochrome P450, EC 1.14.14.1
   2 H+ + NADPH + oxygen + arachidonic acid -> H2O + NADP+ + 5,6-EET  (cytoplasm)
   Genes: MA-139-92

11. soluble epoxide hydrolase, EC 3.3.2.10
   H2O + 5,6-EET -> 5,6-DHET  (cytoplasm)
   Genes: MA-184-519

12. Cytochrome P450, EC 1.14.14.1
   2 H+ + NADPH + oxygen + arachidonic acid -> H2O + NADP+ + 16(R)-HETE  (cytoplasm)
   Genes: MA-139-92

Subsystem: Lipid Metabolism:Arachidonic acid metabolism